Curated chemical-gene interactions, Comparative Toxicogenomics Database
Organism: Macaca fascicularis

The compound results in decreased expression of protein:
- DRD2 (PMID 10024013)

Compound: Dextroamphetamine (MeSH D003913)
